# PF4V1
Organism: Mus musculus

Receptors in cell-cell communication lists:
- Adra1b (Alpha-1B adrenergic receptor): listed by Yuzwa 2016
- Derl1 (Derlin-1): listed by Yuzwa 2016
- Gabbr1 (Gamma-aminobutyric acid type B receptor subunit 1): listed by Yuzwa 2016
- Itga2 (Integrin alpha-2): listed by Yuzwa 2016
- Itgb5 (Integrin beta-5): listed by Yuzwa 2016
- Ncoa3 (Nuclear receptor coactivator 3): listed by Yuzwa 2016
- OR3A2: listed by Yuzwa 2016
- Or2t6: listed by Yuzwa 2016
- Or8d2: listed by Yuzwa 2016
- Ryr2 (Ryanodine receptor 2): listed by Yuzwa 2016
- Slc1a5 (Neutral amino acid transporter B(0)): listed by Yuzwa 2016
- Thrap3 (Thyroid hormone receptor-associated protein 3): listed by Yuzwa 2016